Pathway: phosphatidylcholine biosynthesis
Organism: Plasmodium falciparum (isolate K1 / Thailand)

Class: Phospholipid metabolism

Sub-pathway: phosphatidylcholine from phosphocholine
Step 1 of 2: Choline-phosphate cytidylyltransferase, gene CTP, UniProt P49587, EC 2.7.7.15
  phosphocholine + CTP + H(+) = CDP-choline + diphosphate [RHEA:18997]
